Reaction: Oxidized-ferredoxins (MNXM588581) + O-(S-(9Z)-octadecenoylpantetheine-4'-phosphoryl)-L-serine residue (MNXM728702) + 2 H2O (WATER) = a stearoyl-[acp] (MNXM6439) + Reduced-ferredoxins (MNXM681091) + O2 (MNXM735438)
Not balanced or not checked.
Compounds:
- Oxidized-ferredoxins (MNXM588581; seedM:cpd27757), Fe2S2*8, charge 6, SMILES [*][*][Fe+3]1([*][*])S[Fe+3]([*][*])([*][*])S1
- O-(S-(9Z)-octadecenoylpantetheine-4'-phosphoryl)-L-serine residue (MNXM728702; chebi:78783), C32H57N3O9PS*2, charge -1, SMILES [*]N[C@@H](COP(=O)([O-])OCC(C)(C)[C@@H](O)C(=O)NCCC(=O)NCCSC(=O)CCCCCCC/C=C\CCCCCCCC)C([*])=O
- H2O (WATER; mnx:WATER), H2O, charge 0, SMILES [H]O[H]
- a stearoyl-[acp] (MNXM6439; metacycM:Stearoyl-ACPs), C32H59N3O9PS*2, charge -1, SMILES [*]N[C@@H](COP(=O)([O-])OCC(C)(C)[C@@H](O)C(=O)NCCC(=O)NCCSC(=O)CCCCCCCCCCCCCCCCC)C([*])=O
- Reduced-ferredoxins (MNXM681091; seedM:cpd28082), Fe2S2*8, charge 5, SMILES [*][*][Fe+2]1([*][*])S[Fe+3]([*][*])([*][*])S1
- O2 (MNXM735438; chebi:15379), O2, charge 0, SMILES O=O

The same reaction in each source database:
- ModelSEED: O2 + Stearoyl-[acyl-carrier protein] + Reduced-ferredoxins = 2 H2O + Oleoyl-ACPs + Oxidized-ferredoxins

Names: RXN-7903.c; RXN-7903.d; stearoyl-[acyl-carrier-protein] 9-desaturase
EC numbers: 1.14.19.2 (stearoyl-[acyl-carrier-protein] 9-desaturase)
Source identifiers: ModelSEED rxn24508, ModelSEED rxn24509
MetaNetX MNXR177030
